Organism: Canis lupus familiaris (Dog) (Canis familiaris)

Member: Glucose-6-phosphatase catalytic subunit 1, gene G6PC1, UniProt O19133, EC 3.1.3.9
  D-glucose 6-phosphate + H2O = D-glucose + phosphate [RHEA:16689]
  Location: Endoplasmic reticulum membrane; Multi-pass membrane protein
  Evidence for the pathway: by similarity
Member: Triosephosphate isomerase, gene TPI1, UniProt P54714, EC 5.3.1.1, 4.2.3.3
  dihydroxyacetone phosphate = methylglyoxal + phosphate [RHEA:17937]
  D-glyceraldehyde 3-phosphate <=> dihydroxyacetone phosphate [RHEA:18585]
  Location: Cytoplasm
  Function: Triosephosphate isomerase is an extremely efficient metabolic enzyme that catalyzes the interconversion between dihydroxyacetone phosphate (DHAP) and D-glyceraldehyde-3-phosphate (G3P) in glycolysis and gluconeogenesis.
  Function: It is also responsible for the non-negligible production of methylglyoxal a reactive cytotoxic side-product that modifies and can alter proteins, DNA and lipids.
  Evidence for the pathway: by sequence model

Pathway: gluconeogenesis (carbohydrate biosynthesis) in Canis lupus familiaris (Dog) (Canis familiaris).
